Reactions recorded in HMDB (Homo sapiens)

3,8-dihydroxy-16,17-dimethoxytricyclo[12.3.1.1²,⁶]nonadeca-1(17),2,4,6(19),14(18),15-hexaen-9-one = 3,4,5-trihydroxy-6-({8-hydroxy-16,17-dimethoxy-9-oxotricyclo[12.3.1.1²,⁶]nonadeca-1(17),2,4,6(19),14(18),15-hexaen-3-yl}oxy)oxane-2-carboxylic acid
3,7-dihydroxy-16,17-dimethoxytricyclo[12.3.1.1²,⁶]nonadeca-1(17),2,4,6(19),14(18),15-hexaen-9-one = 3,4,5-trihydroxy-6-({7-hydroxy-16,17-dimethoxy-9-oxotricyclo[12.3.1.1²,⁶]nonadeca-1(17),2,4,6(19),14(18),15-hexaen-3-yl}oxy)oxane-2-carboxylic acid
3,13-dihydroxy-16,17-dimethoxytricyclo[12.3.1.1²,⁶]nonadeca-1(17),2,4,6(19),14(18),15-hexaen-9-one = 3,4,5-trihydroxy-6-({13-hydroxy-16,17-dimethoxy-9-oxotricyclo[12.3.1.1²,⁶]nonadeca-1(17),2,4,6(19),14(18),15-hexaen-3-yl}oxy)oxane-2-carboxylic acid
5,7-dihydroxy-2-phenyl-8-[3,4,5-trihydroxy-6-(hydroxymethyl)oxan-2-yl]-6-(3,4,5-trihydroxyoxan-2-yl)-4H-chromen-4-one = 3,4,5-trihydroxy-6-({7-hydroxy-4-oxo-2-phenyl-8-[3,4,5-trihydroxy-6-(hydroxymethyl)oxan-2-yl]-6-(3,4,5-trihydroxyoxan-2-yl)-4H-chromen-5-yl}oxy)oxane-2-carboxylic acid
5,7-dihydroxy-2-phenyl-8-[3,4,5-trihydroxy-6-(hydroxymethyl)oxan-2-yl]-6-(3,4,5-trihydroxyoxan-2-yl)-4H-chromen-4-one = 3,4,5-trihydroxy-6-({5-hydroxy-4-oxo-2-phenyl-8-[3,4,5-trihydroxy-6-(hydroxymethyl)oxan-2-yl]-6-(3,4,5-trihydroxyoxan-2-yl)-4H-chromen-7-yl}oxy)oxane-2-carboxylic acid
5,7-dihydroxy-2-phenyl-8-[3,4,5-trihydroxy-6-(hydroxymethyl)oxan-2-yl]-6-(3,4,5-trihydroxyoxan-2-yl)-4H-chromen-4-one = ({6-[5,7-dihydroxy-4-oxo-2-phenyl-6-(3,4,5-trihydroxyoxan-2-yl)-4H-chromen-8-yl]-3,4,5-trihydroxyoxan-2-yl}methoxy)sulfonic acid
5,7-dihydroxy-2-phenyl-8-[3,4,5-trihydroxy-6-(hydroxymethyl)oxan-2-yl]-6-(3,4,5-trihydroxyoxan-2-yl)-4H-chromen-4-one = (2-{5,7-dihydroxy-4-oxo-2-phenyl-8-[3,4,5-trihydroxy-6-(hydroxymethyl)oxan-2-yl]-4H-chromen-6-yl}-4,5-dihydroxyoxan-3-yl)oxidanesulfonic acid
5,7-dihydroxy-2-phenyl-8-[3,4,5-trihydroxy-6-(hydroxymethyl)oxan-2-yl]-6-(3,4,5-trihydroxyoxan-2-yl)-4H-chromen-4-one = (2-{5,7-dihydroxy-4-oxo-2-phenyl-8-[3,4,5-trihydroxy-6-(hydroxymethyl)oxan-2-yl]-4H-chromen-6-yl}-3,5-dihydroxyoxan-4-yl)oxidanesulfonic acid
5,7-dihydroxy-2-phenyl-8-[3,4,5-trihydroxy-6-(hydroxymethyl)oxan-2-yl]-6-(3,4,5-trihydroxyoxan-2-yl)-4H-chromen-4-one = (6-{5,7-dihydroxy-4-oxo-2-phenyl-8-[3,4,5-trihydroxy-6-(hydroxymethyl)oxan-2-yl]-4H-chromen-6-yl}-4,5-dihydroxyoxan-3-yl)oxidanesulfonic acid
5,7-dihydroxy-2-phenyl-8-[3,4,5-trihydroxy-6-(hydroxymethyl)oxan-2-yl]-6-(3,4,5-trihydroxyoxan-2-yl)-4H-chromen-4-one = {6-[5,7-dihydroxy-4-oxo-2-phenyl-6-(3,4,5-trihydroxyoxan-2-yl)-4H-chromen-8-yl]-4,5-dihydroxy-2-(hydroxymethyl)oxan-3-yl}oxidanesulfonic acid
5,7-dihydroxy-2-phenyl-8-[3,4,5-trihydroxy-6-(hydroxymethyl)oxan-2-yl]-6-(3,4,5-trihydroxyoxan-2-yl)-4H-chromen-4-one = {2-[5,7-dihydroxy-4-oxo-2-phenyl-6-(3,4,5-trihydroxyoxan-2-yl)-4H-chromen-8-yl]-3,5-dihydroxy-6-(hydroxymethyl)oxan-4-yl}oxidanesulfonic acid
5,7-dihydroxy-2-phenyl-8-[3,4,5-trihydroxy-6-(hydroxymethyl)oxan-2-yl]-6-(3,4,5-trihydroxyoxan-2-yl)-4H-chromen-4-one = {2-[5,7-dihydroxy-4-oxo-2-phenyl-6-(3,4,5-trihydroxyoxan-2-yl)-4H-chromen-8-yl]-4,5-dihydroxy-6-(hydroxymethyl)oxan-3-yl}oxidanesulfonic acid
2-(3,4-dihydroxy-5-methoxyphenyl)-3,7-dihydroxy-5-{[3,4,5-trihydroxy-6-(hydroxymethyl)oxan-2-yl]oxy}-1λ⁴-chromen-1-ylium = 7-[(6-carboxy-3,4,5-trihydroxyoxan-2-yl)oxy]-2-(3,4-dihydroxy-5-methoxyphenyl)-3-hydroxy-5-{[3,4,5-trihydroxy-6-(hydroxymethyl)oxan-2-yl]oxy}-1λ⁴-chromen-1-ylium
2-(3,4-dihydroxy-5-methoxyphenyl)-3,7-dihydroxy-5-{[3,4,5-trihydroxy-6-(hydroxymethyl)oxan-2-yl]oxy}-1λ⁴-chromen-1-ylium = 2-{4-[(6-carboxy-3,4,5-trihydroxyoxan-2-yl)oxy]-3-hydroxy-5-methoxyphenyl}-3,7-dihydroxy-5-{[3,4,5-trihydroxy-6-(hydroxymethyl)oxan-2-yl]oxy}-1λ⁴-chromen-1-ylium
2-(3,4-dihydroxy-5-methoxyphenyl)-3,7-dihydroxy-5-{[3,4,5-trihydroxy-6-(hydroxymethyl)oxan-2-yl]oxy}-1λ⁴-chromen-1-ylium = 3,7-dihydroxy-2-(3-hydroxy-4,5-dimethoxyphenyl)-5-{[3,4,5-trihydroxy-6-(hydroxymethyl)oxan-2-yl]oxy}-1λ⁴-chromen-1-ylium
7,8,15-trihydroxy-3,16,17-trimethoxytricyclo[12.3.1.1²,⁶]nonadeca-1(17),2,4,6(19),14(18),15-hexaen-9-one = 6-({12,13-dihydroxy-3,4,17-trimethoxy-11-oxotricyclo[12.3.1.1²,⁶]nonadeca-1(17),2,4,6(19),14(18),15-hexaen-5-yl}oxy)-3,4,5-trihydroxyoxane-2-carboxylic acid
7,8,15-trihydroxy-3,16,17-trimethoxytricyclo[12.3.1.1²,⁶]nonadeca-1(17),2,4,6(19),14(18),15-hexaen-9-one = {8,15-dihydroxy-3,16,17-trimethoxy-9-oxotricyclo[12.3.1.1²,⁶]nonadeca-1(17),2,4,6(19),14(18),15-hexaen-7-yl}oxidanesulfonic acid
7,8,15-trihydroxy-3,16,17-trimethoxytricyclo[12.3.1.1²,⁶]nonadeca-1(17),2,4,6(19),14(18),15-hexaen-9-one = {7,15-dihydroxy-3,16,17-trimethoxy-9-oxotricyclo[12.3.1.1²,⁶]nonadeca-1(17),2,4,6(19),14(18),15-hexaen-8-yl}oxidanesulfonic acid
8,13,15-trihydroxy-3,16,17-trimethoxytricyclo[12.3.1.1²,⁶]nonadeca-1(18),2,4,6(19),14,16-hexaen-9-one = 6-({7,12-dihydroxy-3,4,17-trimethoxy-11-oxotricyclo[12.3.1.1²,⁶]nonadeca-1(17),2(19),3,5,14(18),15-hexaen-5-yl}oxy)-3,4,5-trihydroxyoxane-2-carboxylic acid
8,13,15-trihydroxy-3,16,17-trimethoxytricyclo[12.3.1.1²,⁶]nonadeca-1(18),2,4,6(19),14,16-hexaen-9-one = {5,12-dihydroxy-3,4,17-trimethoxy-11-oxotricyclo[12.3.1.1²,⁶]nonadeca-1(17),2(19),3,5,14(18),15-hexaen-7-yl}oxidanesulfonic acid
8,10,15-trihydroxy-3,16,17-trimethoxytricyclo[12.3.1.1²,⁶]nonadeca-1(17),2,4,6(19),14(18),15-hexaen-9-one = 6-({10,12-dihydroxy-3,4,17-trimethoxy-11-oxotricyclo[12.3.1.1²,⁶]nonadeca-1(17),2,4,6(19),14(18),15-hexaen-5-yl}oxy)-3,4,5-trihydroxyoxane-2-carboxylic acid
8,10,15-trihydroxy-3,16,17-trimethoxytricyclo[12.3.1.1²,⁶]nonadeca-1(17),2,4,6(19),14(18),15-hexaen-9-one = {5,12-dihydroxy-3,4,17-trimethoxy-11-oxotricyclo[12.3.1.1²,⁶]nonadeca-1(17),2,4,6(19),14(18),15-hexaen-10-yl}oxidanesulfonic acid
8,10,15-trihydroxy-3,16,17-trimethoxytricyclo[12.3.1.1²,⁶]nonadeca-1(17),2,4,6(19),14(18),15-hexaen-9-one = {10,15-dihydroxy-3,16,17-trimethoxy-9-oxotricyclo[12.3.1.1²,⁶]nonadeca-1(17),2,4,6(19),14(18),15-hexaen-8-yl}oxidanesulfonic acid
5,7-dihydroxy-4-(1-hydroxypropyl)-6-(3-methylbut-2-en-1-yl)-8-(2-methylbutanoyl)-2H-chromen-2-one = 3,4,5-trihydroxy-6-{[7-hydroxy-4-(1-hydroxypropyl)-6-(3-methylbut-2-en-1-yl)-8-(2-methylbutanoyl)-2-oxo-2H-chromen-5-yl]oxy}oxane-2-carboxylic acid
5,7-dihydroxy-4-(1-hydroxypropyl)-6-(3-methylbut-2-en-1-yl)-8-(2-methylbutanoyl)-2H-chromen-2-one = 3,4,5-trihydroxy-6-{[5-hydroxy-4-(1-hydroxypropyl)-6-(3-methylbut-2-en-1-yl)-8-(2-methylbutanoyl)-2-oxo-2H-chromen-7-yl]oxy}oxane-2-carboxylic acid
5,7-dihydroxy-4-(1-hydroxypropyl)-6-(3-methylbut-2-en-1-yl)-8-(3-methylbutanoyl)-2H-chromen-2-one = 3,4,5-trihydroxy-6-{[5-hydroxy-4-(1-hydroxypropyl)-6-(3-methylbut-2-en-1-yl)-8-(3-methylbutanoyl)-2-oxo-2H-chromen-7-yl]oxy}oxane-2-carboxylic acid
5,7-dihydroxy-4-(1-hydroxypropyl)-6-(3-methylbut-2-en-1-yl)-8-(3-methylbutanoyl)-2H-chromen-2-one = 3,4,5-trihydroxy-6-{[7-hydroxy-4-(1-hydroxypropyl)-6-(3-methylbut-2-en-1-yl)-8-(3-methylbutanoyl)-2-oxo-2H-chromen-5-yl]oxy}oxane-2-carboxylic acid
5,7-dihydroxy-8-[2-hydroxy-5-(5,6,7-trihydroxy-4-oxo-4H-chromen-2-yl)phenyl]-2-(4-hydroxyphenyl)-4H-chromen-4-one = 6-[(2-{3-[5,7-dihydroxy-2-(4-hydroxyphenyl)-4-oxo-4H-chromen-8-yl]-4-hydroxyphenyl}-5,7-dihydroxy-4-oxo-4H-chromen-6-yl)oxy]-3,4,5-trihydroxyoxane-2-carboxylic acid
5,7-dihydroxy-8-[2-hydroxy-5-(5,6,7-trihydroxy-4-oxo-4H-chromen-2-yl)phenyl]-2-(4-hydroxyphenyl)-4H-chromen-4-one = 6-[(2-{3-[5,7-dihydroxy-2-(4-hydroxyphenyl)-4-oxo-4H-chromen-8-yl]-4-hydroxyphenyl}-5,6-dihydroxy-4-oxo-4H-chromen-7-yl)oxy]-3,4,5-trihydroxyoxane-2-carboxylic acid
5,7-dihydroxy-8-[2-hydroxy-5-(5,6,7-trihydroxy-4-oxo-4H-chromen-2-yl)phenyl]-2-(4-hydroxyphenyl)-4H-chromen-4-one = 6-[(2-{3-[5,7-dihydroxy-2-(4-hydroxyphenyl)-4-oxo-4H-chromen-8-yl]-4-hydroxyphenyl}-6,7-dihydroxy-4-oxo-4H-chromen-5-yl)oxy]-3,4,5-trihydroxyoxane-2-carboxylic acid
5,7-dihydroxy-8-[2-hydroxy-5-(5,6,7-trihydroxy-4-oxo-4H-chromen-2-yl)phenyl]-2-(4-hydroxyphenyl)-4H-chromen-4-one = 6-{2-[5,7-dihydroxy-2-(4-hydroxyphenyl)-4-oxo-4H-chromen-8-yl]-4-(5,6,7-trihydroxy-4-oxo-4H-chromen-2-yl)phenoxy}-3,4,5-trihydroxyoxane-2-carboxylic acid
5,7-dihydroxy-8-[2-hydroxy-5-(5,6,7-trihydroxy-4-oxo-4H-chromen-2-yl)phenyl]-2-(4-hydroxyphenyl)-4H-chromen-4-one = 3,4,5-trihydroxy-6-({5-hydroxy-8-[2-hydroxy-5-(5,6,7-trihydroxy-4-oxo-4H-chromen-2-yl)phenyl]-2-(4-hydroxyphenyl)-4-oxo-4H-chromen-7-yl}oxy)oxane-2-carboxylic acid
5,7-dihydroxy-8-[2-hydroxy-5-(5,6,7-trihydroxy-4-oxo-4H-chromen-2-yl)phenyl]-2-(4-hydroxyphenyl)-4H-chromen-4-one = 3,4,5-trihydroxy-6-({7-hydroxy-8-[2-hydroxy-5-(5,6,7-trihydroxy-4-oxo-4H-chromen-2-yl)phenyl]-2-(4-hydroxyphenyl)-4-oxo-4H-chromen-5-yl}oxy)oxane-2-carboxylic acid
5,7-dihydroxy-8-[2-hydroxy-5-(5,6,7-trihydroxy-4-oxo-4H-chromen-2-yl)phenyl]-2-(4-hydroxyphenyl)-4H-chromen-4-one = 6-(4-{5,7-dihydroxy-8-[2-hydroxy-5-(5,6,7-trihydroxy-4-oxo-4H-chromen-2-yl)phenyl]-4-oxo-4H-chromen-2-yl}phenoxy)-3,4,5-trihydroxyoxane-2-carboxylic acid
8-[5-(5,7-dihydroxy-4-oxo-4H-chromen-2-yl)-2-hydroxyphenyl]-5,6,7-trihydroxy-2-(4-hydroxyphenyl)-4H-chromen-4-one = 6-({8-[5-(5,7-dihydroxy-4-oxo-4H-chromen-2-yl)-2-hydroxyphenyl]-5,7-dihydroxy-2-(4-hydroxyphenyl)-4-oxo-4H-chromen-6-yl}oxy)-3,4,5-trihydroxyoxane-2-carboxylic acid
8-[5-(5,7-dihydroxy-4-oxo-4H-chromen-2-yl)-2-hydroxyphenyl]-5,6,7-trihydroxy-2-(4-hydroxyphenyl)-4H-chromen-4-one = 3,4,5-trihydroxy-6-[(5-hydroxy-2-{4-hydroxy-3-[5,6,7-trihydroxy-2-(4-hydroxyphenyl)-4-oxo-4H-chromen-8-yl]phenyl}-4-oxo-4H-chromen-7-yl)oxy]oxane-2-carboxylic acid
8-[5-(5,7-dihydroxy-4-oxo-4H-chromen-2-yl)-2-hydroxyphenyl]-5,6,7-trihydroxy-2-(4-hydroxyphenyl)-4H-chromen-4-one = 3,4,5-trihydroxy-6-[(7-hydroxy-2-{4-hydroxy-3-[5,6,7-trihydroxy-2-(4-hydroxyphenyl)-4-oxo-4H-chromen-8-yl]phenyl}-4-oxo-4H-chromen-5-yl)oxy]oxane-2-carboxylic acid
8-[5-(5,7-dihydroxy-4-oxo-4H-chromen-2-yl)-2-hydroxyphenyl]-5,6,7-trihydroxy-2-(4-hydroxyphenyl)-4H-chromen-4-one = 6-[4-(5,7-dihydroxy-4-oxo-4H-chromen-2-yl)-2-[5,6,7-trihydroxy-2-(4-hydroxyphenyl)-4-oxo-4H-chromen-8-yl]phenoxy]-3,4,5-trihydroxyoxane-2-carboxylic acid
8-[5-(5,7-dihydroxy-4-oxo-4H-chromen-2-yl)-2-hydroxyphenyl]-5,6,7-trihydroxy-2-(4-hydroxyphenyl)-4H-chromen-4-one = 6-({8-[5-(5,7-dihydroxy-4-oxo-4H-chromen-2-yl)-2-hydroxyphenyl]-5,6-dihydroxy-2-(4-hydroxyphenyl)-4-oxo-4H-chromen-7-yl}oxy)-3,4,5-trihydroxyoxane-2-carboxylic acid
8-[5-(5,7-dihydroxy-4-oxo-4H-chromen-2-yl)-2-hydroxyphenyl]-5,6,7-trihydroxy-2-(4-hydroxyphenyl)-4H-chromen-4-one = 6-({8-[5-(5,7-dihydroxy-4-oxo-4H-chromen-2-yl)-2-hydroxyphenyl]-6,7-dihydroxy-2-(4-hydroxyphenyl)-4-oxo-4H-chromen-5-yl}oxy)-3,4,5-trihydroxyoxane-2-carboxylic acid
8-[5-(5,7-dihydroxy-4-oxo-4H-chromen-2-yl)-2-hydroxyphenyl]-5,6,7-trihydroxy-2-(4-hydroxyphenyl)-4H-chromen-4-one = 6-(4-{8-[5-(5,7-dihydroxy-4-oxo-4H-chromen-2-yl)-2-hydroxyphenyl]-5,6,7-trihydroxy-4-oxo-4H-chromen-2-yl}phenoxy)-3,4,5-trihydroxyoxane-2-carboxylic acid
8-[5-(5,7-dihydroxy-4-oxo-4H-chromen-2-yl)-2,3-dihydroxyphenyl]-5,7-dihydroxy-2-(4-hydroxyphenyl)-4H-chromen-4-one = 6-{3-[5,7-dihydroxy-2-(4-hydroxyphenyl)-4-oxo-4H-chromen-8-yl]-5-(5,7-dihydroxy-4-oxo-4H-chromen-2-yl)-2-hydroxyphenoxy}-3,4,5-trihydroxyoxane-2-carboxylic acid
8-[5-(5,7-dihydroxy-4-oxo-4H-chromen-2-yl)-2,3-dihydroxyphenyl]-5,7-dihydroxy-2-(4-hydroxyphenyl)-4H-chromen-4-one = 6-[(2-{3-[5,7-dihydroxy-2-(4-hydroxyphenyl)-4-oxo-4H-chromen-8-yl]-4,5-dihydroxyphenyl}-5-hydroxy-4-oxo-4H-chromen-7-yl)oxy]-3,4,5-trihydroxyoxane-2-carboxylic acid
8-[5-(5,7-dihydroxy-4-oxo-4H-chromen-2-yl)-2,3-dihydroxyphenyl]-5,7-dihydroxy-2-(4-hydroxyphenyl)-4H-chromen-4-one = 6-[(2-{3-[5,7-dihydroxy-2-(4-hydroxyphenyl)-4-oxo-4H-chromen-8-yl]-4,5-dihydroxyphenyl}-7-hydroxy-4-oxo-4H-chromen-5-yl)oxy]-3,4,5-trihydroxyoxane-2-carboxylic acid
8-[5-(5,7-dihydroxy-4-oxo-4H-chromen-2-yl)-2,3-dihydroxyphenyl]-5,7-dihydroxy-2-(4-hydroxyphenyl)-4H-chromen-4-one = 6-{2-[5,7-dihydroxy-2-(4-hydroxyphenyl)-4-oxo-4H-chromen-8-yl]-4-(5,7-dihydroxy-4-oxo-4H-chromen-2-yl)-6-hydroxyphenoxy}-3,4,5-trihydroxyoxane-2-carboxylic acid
8-[5-(5,7-dihydroxy-4-oxo-4H-chromen-2-yl)-2,3-dihydroxyphenyl]-5,7-dihydroxy-2-(4-hydroxyphenyl)-4H-chromen-4-one = 6-({8-[5-(5,7-dihydroxy-4-oxo-4H-chromen-2-yl)-2,3-dihydroxyphenyl]-5-hydroxy-2-(4-hydroxyphenyl)-4-oxo-4H-chromen-7-yl}oxy)-3,4,5-trihydroxyoxane-2-carboxylic acid
8-[5-(5,7-dihydroxy-4-oxo-4H-chromen-2-yl)-2,3-dihydroxyphenyl]-5,7-dihydroxy-2-(4-hydroxyphenyl)-4H-chromen-4-one = 6-({8-[5-(5,7-dihydroxy-4-oxo-4H-chromen-2-yl)-2,3-dihydroxyphenyl]-7-hydroxy-2-(4-hydroxyphenyl)-4-oxo-4H-chromen-5-yl}oxy)-3,4,5-trihydroxyoxane-2-carboxylic acid
8-[5-(5,7-dihydroxy-4-oxo-4H-chromen-2-yl)-2,3-dihydroxyphenyl]-5,7-dihydroxy-2-(4-hydroxyphenyl)-4H-chromen-4-one = 6-(4-{8-[5-(5,7-dihydroxy-4-oxo-4H-chromen-2-yl)-2,3-dihydroxyphenyl]-5,7-dihydroxy-4-oxo-4H-chromen-2-yl}phenoxy)-3,4,5-trihydroxyoxane-2-carboxylic acid
8-[5-(5,7-dihydroxy-4-oxo-4H-chromen-2-yl)-2,3-dihydroxyphenyl]-5,7-dihydroxy-2-(4-hydroxyphenyl)-4H-chromen-4-one = 8-[5-(5,7-dihydroxy-4-oxo-4H-chromen-2-yl)-2-hydroxy-3-methoxyphenyl]-5,7-dihydroxy-2-(4-hydroxyphenyl)-4H-chromen-4-one
8-[5-(5,7-dihydroxy-4-oxo-4H-chromen-2-yl)-2-hydroxyphenyl]-2-(3,4-dihydroxyphenyl)-5,7-dihydroxy-4H-chromen-4-one = 6-(5-{8-[5-(5,7-dihydroxy-4-oxo-4H-chromen-2-yl)-2-hydroxyphenyl]-5,7-dihydroxy-4-oxo-4H-chromen-2-yl}-2-hydroxyphenoxy)-3,4,5-trihydroxyoxane-2-carboxylic acid
8-[5-(5,7-dihydroxy-4-oxo-4H-chromen-2-yl)-2-hydroxyphenyl]-2-(3,4-dihydroxyphenyl)-5,7-dihydroxy-4H-chromen-4-one = 6-[(2-{3-[2-(3,4-dihydroxyphenyl)-5,7-dihydroxy-4-oxo-4H-chromen-8-yl]-4-hydroxyphenyl}-5-hydroxy-4-oxo-4H-chromen-7-yl)oxy]-3,4,5-trihydroxyoxane-2-carboxylic acid
8-[5-(5,7-dihydroxy-4-oxo-4H-chromen-2-yl)-2-hydroxyphenyl]-2-(3,4-dihydroxyphenyl)-5,7-dihydroxy-4H-chromen-4-one = 6-[(2-{3-[2-(3,4-dihydroxyphenyl)-5,7-dihydroxy-4-oxo-4H-chromen-8-yl]-4-hydroxyphenyl}-7-hydroxy-4-oxo-4H-chromen-5-yl)oxy]-3,4,5-trihydroxyoxane-2-carboxylic acid
8-[5-(5,7-dihydroxy-4-oxo-4H-chromen-2-yl)-2-hydroxyphenyl]-2-(3,4-dihydroxyphenyl)-5,7-dihydroxy-4H-chromen-4-one = 6-[4-(5,7-dihydroxy-4-oxo-4H-chromen-2-yl)-2-[2-(3,4-dihydroxyphenyl)-5,7-dihydroxy-4-oxo-4H-chromen-8-yl]phenoxy]-3,4,5-trihydroxyoxane-2-carboxylic acid
8-[5-(5,7-dihydroxy-4-oxo-4H-chromen-2-yl)-2-hydroxyphenyl]-2-(3,4-dihydroxyphenyl)-5,7-dihydroxy-4H-chromen-4-one = 6-({8-[5-(5,7-dihydroxy-4-oxo-4H-chromen-2-yl)-2-hydroxyphenyl]-2-(3,4-dihydroxyphenyl)-5-hydroxy-4-oxo-4H-chromen-7-yl}oxy)-3,4,5-trihydroxyoxane-2-carboxylic acid
8-[5-(5,7-dihydroxy-4-oxo-4H-chromen-2-yl)-2-hydroxyphenyl]-2-(3,4-dihydroxyphenyl)-5,7-dihydroxy-4H-chromen-4-one = 6-({8-[5-(5,7-dihydroxy-4-oxo-4H-chromen-2-yl)-2-hydroxyphenyl]-2-(3,4-dihydroxyphenyl)-7-hydroxy-4-oxo-4H-chromen-5-yl}oxy)-3,4,5-trihydroxyoxane-2-carboxylic acid
8-[5-(5,7-dihydroxy-4-oxo-4H-chromen-2-yl)-2-hydroxyphenyl]-2-(3,4-dihydroxyphenyl)-5,7-dihydroxy-4H-chromen-4-one = 6-(4-{8-[5-(5,7-dihydroxy-4-oxo-4H-chromen-2-yl)-2-hydroxyphenyl]-5,7-dihydroxy-4-oxo-4H-chromen-2-yl}-2-hydroxyphenoxy)-3,4,5-trihydroxyoxane-2-carboxylic acid
8-[5-(5,7-dihydroxy-4-oxo-4H-chromen-2-yl)-2-hydroxyphenyl]-2-(3,4-dihydroxyphenyl)-5,7-dihydroxy-4H-chromen-4-one = (5-{8-[5-(5,7-dihydroxy-4-oxo-4H-chromen-2-yl)-2-hydroxyphenyl]-5,7-dihydroxy-4-oxo-4H-chromen-2-yl}-2-hydroxyphenyl)oxidanesulfonic acid
8-[5-(5,7-dihydroxy-4-oxo-4H-chromen-2-yl)-2-hydroxyphenyl]-2-(3,4-dihydroxyphenyl)-5,7-dihydroxy-4H-chromen-4-one = 8-[5-(5,7-dihydroxy-4-oxo-4H-chromen-2-yl)-2-hydroxyphenyl]-5,7-dihydroxy-2-(4-hydroxy-3-methoxyphenyl)-4H-chromen-4-one
8-[5-(5,7-dihydroxy-4-oxo-4H-chromen-2-yl)-2-hydroxyphenyl]-5,7-dihydroxy-2-phenyl-4H-chromen-4-one = 6-({2-[3-(5,7-dihydroxy-4-oxo-2-phenyl-4H-chromen-8-yl)-4-hydroxyphenyl]-5-hydroxy-4-oxo-4H-chromen-7-yl}oxy)-3,4,5-trihydroxyoxane-2-carboxylic acid
8-[5-(5,7-dihydroxy-4-oxo-4H-chromen-2-yl)-2-hydroxyphenyl]-5,7-dihydroxy-2-phenyl-4H-chromen-4-one = 6-({2-[3-(5,7-dihydroxy-4-oxo-2-phenyl-4H-chromen-8-yl)-4-hydroxyphenyl]-7-hydroxy-4-oxo-4H-chromen-5-yl}oxy)-3,4,5-trihydroxyoxane-2-carboxylic acid